Organism: Homo sapiens
Source: DisGeNet, disease

Members (2):
1. PAX5, SETD2

Category: LEUKEMIA, ACUTE LYMPHOBLASTIC, B-HYPERDIPLOID, SUSCEPTIBILITY TO